A KEGG ortholog group

Diseases
- Hypogonadotropic hypogonadism (H00255)

Functional classification
- KEGG Orthology (KO) > Brite Hierarchies > Protein families: genetic information processing > Transcription factors
- Transcription factors > Eukaryotic type > Basic helix-loop-helix (bHLH) > Tal/Twist/Atonal/Hen, HEN

Name of this ortholog: nescient helix-loop-helix protein
KEGG ortholog K09075
Symbol: NHLH, HEN, NSCL

Genes in model organisms
- Homo sapiens (human): NHLH1, NHLH2
- Mus musculus (house mouse): Nhlh1, Nhlh2
- Drosophila melanogaster (fruit fly): HLH4C
- Caenorhabditis elegans (nematode): hlh-15
- Rattus norvegicus (rat): Nhlh1, Nhlh2
- Danio rerio (zebrafish): nhlh2

References
- Brown L et al. HEN1 and HEN2: a subgroup of basic helix-loop-helix genes that are coexpressed in a human neuroblastoma. Proc Natl Acad Sci U S A 89:8492-6 (1992) PMID:1528853
